Reaction: Photon (520nm-540nm) [side 1] + (3Z)-Phycocyanobilin [side 2] = Excited phycocyanin [side 2]
Not balanced or not checked. Transport between compartments.

The same reaction in each source database:
- BiGG: Excited phycocyanin [cytosol] = (3Z)-Phycocyanobilin [cytosol] + Photon (520nm-540nm) [extracellular]

Names: Photon absorption (520nm-540nm)

Source identifiers: BiGG PHOA530um
MetaNetX MNXR160691
